A biosynthetic gene cluster
Organism: Xenorhabdus nematophila ATCC 19061 (NCBI taxon 406817)
Biosynthetic class: NRPS, Type I (release by macrolactamization)
Locus: FN667742.1, positions 1902005-1914421. Evidence linking the locus to the compound: Knock-out studies; Heterologous expression
Annotation: completeness complete, quality questionable.

Genes, in cluster order
XNC1_2022 (CBJ90082.1; 4138 aa, + strand): Non Ribosomal peptide synthetase (-succinylbenzoate--CoA ligase). predicted role: biosynthetic; domain order AMP-binding - PCP - Condensation_Dual - AMP-binding - PCP - Condensation_LCL - AMP-binding - PCP - Condensation_Dual - AMP-binding - PCP - Thioesterase; EC 6.2.1.26

Assembly line
Module 1 on XNC1_2022 (NRPS type1): condensation (LCL) - adenylation selecting valine [Structure-based inference] - epimerase
Module 2 on XNC1_2022 (NRPS type1): condensation (Dual) - adenylation selecting leucine [Structure-based inference]
Module 3 on XNC1_2022 (NRPS type1): condensation (LCL) - adenylation selecting valine [Structure-based inference] - epimerase
Module 4 on XNC1_2022 (NRPS type1): condensation (Dual) - adenylation selecting valine [Structure-based inference]

References: PMID 24616055

This cluster makes xenotetrapeptide (MIBiG BGC0001132).

Compounds
xenotetrapeptide: C21H38N4O4, 410.2893 Da; SMILES CC(C)[C@H]1NC(=O)[C@@H](NC(=O)[C@H](NC(=O)[C@@H](NC1=O)C(C)C)C(C)C)CC(C)C